CMP-3-deoxy-D-manno-octulosonate biosynthesis in Rhizobium leguminosarum bv. trifolii (strain WSM2304)

Class: Nucleotide-sugar biosynthesis

Sub-pathway: CMP-3-deoxy-D-manno-octulosonate from 3-deoxy-D-manno-octulosonate and CTP
Step 1 of 1: 3-deoxy-manno-octulosonate cytidylyltransferase, gene kdsB (Rleg2_4084), UniProt B5ZWP0, EC 2.7.7.38
  3-deoxy-alpha-D-manno-oct-2-ulosonate + CTP = CMP-3-deoxy-beta-D-manno-octulosonate + diphosphate [RHEA:23448]
  Location: Cytoplasm
  Evidence for the pathway: by sequence model
